LARS1 (leucyl-tRNA synthetase 1)
Homo sapiens, PhosphoSitePlus regulatory sites

Protein type: Amino Acid Metabolism - valine, leucine and isoleucine biosynthesis; Aminoacyl-tRNA synthetase; EC 6.1.1.4; Ligase; Translation; Translation regulation
UniProt: Q9P2J5

Modified sites with a known effect (1):
- T293 phosphorylation: NIFLVAAtLRPETMF | domain tRNA-synt_1 | function: molecular association, regulation; activity, inhibited | process: autophagy, inhibited | protein binding: LC3B (induced) | note: decreases LARS binding to leucine in the presence of isoleucine (activity inhibited) and as a result increases accumulation of misfolded proteins and ER stress;  increases GRP78/BiP levels | PMID 30411383
